# [pyruvate, phosphate dikinase]-phosphate phosphotransferase / [pyruvate, phosphate dikinase] kinase
KEGG ortholog K20115
Symbol: RP
EC: 2.7.4.27, 2.7.11.32

Functional classification:
- KEGG Orthology (KO) > Not Included in Pathway or Brite > Unclassified: metabolism > Enzymes with EC numbers
- Enzymes > 2. Transferases > 2.7  Transferring phosphorus-containing groups > 2.7.4  Phosphotransferases with a phosphate group as acceptor > 2.7.4.27  [pyruvate, phosphate dikinase]-phosphate phosphotransferase
- Enzymes > 2. Transferases > 2.7  Transferring phosphorus-containing groups > 2.7.11  Protein-serine/threonine kinases > 2.7.11.32  [pyruvate, phosphate dikinase] kinase

Genes in model organisms:
- Arabidopsis thaliana (thale cress): RP2, RP1
- Oryza sativa japonica (Japanese rice): BFRP

References:
- Chastain CJ et al. The pyruvate, orthophosphate dikinase regulatory proteins of Arabidopsis possess a novel, unprecedented Ser/Thr protein kinase primary structure. Plant J 53:854-63 (2008) doi:10.1111/j.1365-313X.2007.03366.x
